EC 2.7.1.22: ribosylnicotinamide kinase (BRENDA)
Reaction: ATP + 1-(beta-D-ribofuranosyl)-nicotinamide = ADP + beta-nicotinamide D-ribonucleotide
Class: Transferases > Transferring phosphorus-containing groups > Phosphotransferases with an alcohol group as acceptor
Synonyms: kinase, ribosylnicotinamide (phosphorylating), More, muscle-specific beta1 integrin binding protein, NadR, nicotinamide ribose kinase, nicotinamide riboside kinase, nicotinamide riboside kinase 1, nicotinamide riboside kinase 2, nicotinamide riboside kinase-2, NmR-K, NMRK1, NMRK2, NR kinase 1, Nrk, NRK-2, NRK1, Nrk2, Nrk2b
KEGG pathways: Nicotinate and nicotinamide metabolism
MetaCyc pathways: NAD biosynthesis from nicotinamide; NAD salvage pathway IV (from nicotinamide riboside)
BRENDA pathways: NAD metabolism

Protein in Mus musculus: Nmrk2 (Q9D7C9) [Ahmad 2020, Doig 2020]; Nmrk1 (Q91W63), Nmrk2 (Q9D7C9) [Fletcher 2017, Fletcher 2018]
Natural substrates and products in Mus musculus: ATP + 1-(beta-D-ribofuranosyl)-nicotinamide -> ADP + beta-nicotinamide D-ribonucleotide [Ahmad 2020, Doig 2020, Fletcher 2018]; GTP + 1-(beta-D-ribofuranosyl)-nicotinamide -> GDP + beta-nicotinamide D-ribonucleotide [Fletcher 2018]
Substrates and products in Mus musculus: enzyme NRK2 is restricted to ATP, while isozyme NRK1 also uses GTP [Fletcher 2018]
Cofactors in Mus musculus: ATP [Ahmad 2020, Doig 2020, Fletcher 2018]; GTP [Fletcher 2018]
Metals and ions in Mus musculus: Mg2+ (required) [Ahmad 2020, Doig 2020, Fletcher 2018]
Function in Mus musculus: malfunction (loss of NRK-2 enhances p38alpha activation following ischemic injury) [Ahmad 2020]; malfunction (loss of NRK-2 enhanced p38alpha activation following ischemic injury. The gain of NRK-2 function suppresses the p38alpha as well as fibroblast activation (alpha-SMA expression) upon TGF-beta stimulation, and limits cardiomyocytes death upon hypoxia/re-oxygenation. Role of NRK-2 in ischemia-induced cardiac remodeling and dysfunction, overview) [Ahmad 2020]; physiological function (nicotinamide riboside kinase-2 (NRK-2) is a muscle-specific beta1 integrin binding protein, that is predominantly expressed in skeletal muscle with a trace amount expressed in healthy cardiac tissue. Nicotinamide riboside kinase-2 alleviates ischemia-induced heart failure through P38 signaling, role of NRK-2 in ischemia-induced cardiac remodeling and dysfunction, overview. NRK-2 plays a role in the NAD+ salvage pathway, but the role of NRK-2 in NAD+ synthesis is dispensable. NRK-2 may regulate cardiac pathophysiology of heart failure. NRK-2 mitigates TGF-beta-induced myofibroblast transformation) [Ahmad 2020]; malfunction NRK1, NRK2, and double KO myotubes reveal redundancy in the nicotinamide riboside kinase dependent metabolism of nicotinamide riboside to NAD+ [Fletcher 2017]; malfunction Nrk2 knockout mice develop normally and show subtle alterations to their NAD+ metabolome and expression of related genes. NRK1, NRK2, and double KO myotubes reveal redundancy in the nicotinamide riboside kinase dependent metabolism of nicotinamide riboside to NAD+ [Fletcher 2017]; physiological function NRK1 and 2 display overlapping function in salvage of exogenous nicotinamide riboside and NMN to augment intracellular NAD+ availability [Fletcher 2017]; malfunction (nicotinamide riboside kinase 2 (NRK2) deficiency alone has minimal impact in wild-type mice) [Doig 2020]; malfunction (induction of the nicotinamide riboside kinase NAD+ salvage pathway in a model of sarcoplasmic reticulum dysfunction. hexose-6-phosphate dehydrogenase (H6PD)-KO skeletal muscle shows adaptations in the routes regulating nicotinamide and NAD+ biosynthesis, with significant activation of the nicotinamide riboside kinase 2 (NRK2) pathway. Associated with changes in NAD+ biosynthesis, H6PD-KO muscle has impaired mitochondrial respiratory capacity with altered mitochondrial acylcarnitine and acetyl-CoA metabolism. Boosting NAD+ levels through the NRK2 pathway using the precursor nicotinamide riboside elevated NAD+/NADH but has no effect to mitigate endoplasmic reticulum stress and dysfunctional mitochondrial respiratory capacity or acetyl-CoA metabolism. Similarly, H6PD-KO/NRK2 double KO mice do not display an exaggerated timing or severity of myopathy or overt change in mitochondrial metabolism despite depression of NAD+ availability. H6PDKO/NRK2 double KO mice do not display an exaggerated timing or severity of myopathy or overt change in mitochondrial metabolism despite depression of NAD+ availability. Alterations in nicotinamide metabolism in H6PD-KO muscle, overview. Upregulation of NRK2 may be an early adaptive response to metabolic stress and the need to defend NAD+ availability) [Doig 2020]
Function in Mus musculus: metabolism (metabolome analysis. Upregulation of NRK2 may be an early adaptive response to metabolic stress and the need to defend NAD+ availability) [Doig 2020]; physiological function (upregulation of nicotinamide riboside kinase 2 (NRK2) mediated salvage of nicotinamide riboside into NAD+ is an early adaptation to perturbed muscle sarcoplasmic reticulum NAD(P)(H) homeostasis and impaired mitochondrial energy production in hexose-6-posphate dehydrogenase deficiency) [Doig 2020]; physiological function (NRK2 is dispensable in H6PD-KO myopathy) [Doig 2020]; malfunction (a murine NRK1 loss-of-function model does not exhibit any gross phenotypic abnormalities, with steady state NAD+ levels unaffected, at least in the tissues that are examined (liver, skeletal muscle, brown adipose and kidney)) [Fletcher 2018]; malfunction (a murine NRK2 loss-of-function model does not exhibit any gross phenotypic abnormalities, with steady state NAD+ levels unaffected, at least in the tissues that are examined (liver, skeletal muscle, brown adipose and kidney)) [Fletcher 2018]; metabolism (the enzyme is involved in the NAD+ biosynthesis pathway. In the initial step of the pathway, NRK activity catalyses the phosphorylation of nicotinamide riboside (NR) to nicotinamide mononucleotide (NMN). Importance of different salvage pathways involved in metabolising the vitamin B3 class of NAD+ precursor molecules, with a particular focus on the nicotinamide riboside kinase pathway at both a tissue-specific and systemic level, regulation of the NRK enzymes, overview. Alternatively, NRK activity can phosphorylate nicotinic acid riboside (NaR) to nicotinic acid mononucleotide (NaMN), see for EC 2.7.1.173) [Fletcher 2018]; proposed NRK expression in disease and potential therapeutic interventions [Fletcher 2018]; physiological function (although NRK1 and NRK2 do not appear critical in mice for endogenous NR salvage to NAD+, their activity has been determined essential for the utilisation of exogenous NR and, more surprisingly, NMN. Without expression of the NRK enzymes in tissues, the NAD+-boosting effects of nicotinamide riboside (NR) and NMN supplementation is blocked, whilst expression of alternative NAD+ biosynthesis enzymes remains comparable to wild-type mice. Phosphorylation of NR by NRK1 appears preferred to NRK2 even in skeletal muscle where Nmrk2 is specifically expressed and found at substantially higher mRNA levels than Nmrk1) [Fletcher 2018]; physiological function (although NRK1 and NRK2 do not appear critical in mice for endogenous NR salvage to NAD+, their activity has been determined essential for the utilisation of exogenous NR and, more surprisingly, NMN. Without expression of the NRK enzymes in tissues, the NAD+-boosting effects of nicotinamide riboside (NR) and NMN supplementation is blocked, whilst expression of alternative NAD+ biosynthesis enzymes remains comparable to wild-type mice. Phosphorylation of NR by NRK1 appears preferred to NRK2 even in skeletal muscle where Nmrk2 is specifically expressed and found at substantially higher mRNA levels than Nmrk1. In NAD+ deficiency, NRK2 may be induced to aid NAD+ biosynthesis. NRK2 appears to play a redundant role in NAD+ biosynthesis along with NRK1, at least in unchallenged models, its highly regulated expression particularly in times of stress suggest it may have role beyond NAD+ metabolism) [Fletcher 2018]
Expression in Mus musculus: up-regulated (NRK-2 expression dramatically increases in ischemic heart) [Ahmad 2020]; down-regulated (nicotinamide riboside kinase 2 (NRK2) expression is decreased in wild-type muscle) [Doig 2020]; up-regulated (depression of NAD+ availability leads to activation of NRK2. In cardiomyocytes, the NRK2 gene is activated by energy stress and NAD+ depletion through AMP-activated protein kinase and peroxisome proliferator-activated receptor alpha dependant mechanisms) [Doig 2020]; up-regulated (following injury to dorsal root ganglion neurons, Nmrk2 is the most upregulated NAD+ biosynthetic gene (by over 20fold). Mice with a loss of hexose-6-phosphate dehydrogenase (H6PDH) function, an ER-based enzyme required for local NADPH generation, manifest with severe muscle myopathy and on transcriptional analysis Nmrk2 expression is the most dysregulated gene (upregulated by over 60fold mRNA level). Nmrk2 mRNA expression is substantially induced (over 80fold) in models of lethal cardiomyopathy) [Fletcher 2018]
Localisation in Mus musculus: sarcoplasmic reticulum [Doig 2020]
Source tissue in Mus musculus: cardiac muscle [Ahmad 2020]; fibroblast [Ahmad 2020]; heart (predominantly expresses in skeletal muscle with a trace amount expressed in healthy cardiac tissue) [Ahmad 2020]; myofibroblast [Ahmad 2020]; skeletal muscle [Ahmad 2020, Fletcher 2017, Doig 2020, Fletcher 2018]; skeletal muscle (predominantly expresses in skeletal muscle with a trace amount expressed in healthy cardiac tissue) [Ahmad 2020]; cardiac muscle fiber [Doig 2020]; brown adipose tissue [Fletcher 2018]; kidney [Fletcher 2018]; liver [Fletcher 2018]; skeletal muscle (high expression of NRK2) [Fletcher 2018]; spinal ganglion [Fletcher 2018]
Variants in Mus musculus: generation of NRK2 knockout (KO) mice [Ahmad 2020]; generation of H6PDKO/NRK2 double KO mice. H6PDKO/NRK2 double KO mice do not display an exaggerated timing or severity of myopathy or overt change in mitochondrial metabolism despite depression of NAD+ availability. Metabolome analysis [Doig 2020]
Cloning in Mus musculus: gene NMRK2 [Ahmad 2020, Fletcher 2018]; gene Nmrk2, quantitative RT-PCR enzyme expression analysis [Doig 2020]; gene NMRK1 [Fletcher 2018]
Names used in Mus musculus: muscle-specific beta1 integrin binding protein [Ahmad 2020]; nicotinamide riboside kinase-2 [Ahmad 2020]; NMRK2 [Ahmad 2020, Doig 2020]; NRK-2 [Ahmad 2020]; nicotinamide riboside kinase 1 [Fletcher 2017, Fletcher 2018]; nicotinamide riboside kinase 2 [Fletcher 2017, Doig 2020, Fletcher 2018]; NRK1 [Fletcher 2017, Fletcher 2018]; Nrk2 [Fletcher 2017, Doig 2020, Fletcher 2018]; nicotinamide riboside kinase [Doig 2020]

Protein in Homo sapiens: PLAAT2 (Q9NWW9) [Khan 2007]; studied in [Zamporlini 2014]; NMRK2 (Q9NPI5) [Ahmad 2020]; NMRK2 (Q9NPI5), NMRK1 (Q9NWW6) [Fletcher 2018]
Natural substrates and products in Homo sapiens: ATP + 1-(beta-D-ribofuranosyl)-nicotinamide -> ADP + beta-nicotinamide D-ribonucleotide [Fletcher 2018]; GTP + 1-(beta-D-ribofuranosyl)-nicotinamide -> GDP + beta-nicotinamide D-ribonucleotide [Fletcher 2018]
Substrates and products in Homo sapiens: enzyme NRK2 highly prefers ATP, while isozyme NRK1 also uses GTP with similar activity [Fletcher 2018]
Cofactors in Homo sapiens: ATP [Fletcher 2018]; GTP [Fletcher 2018]
Metals and ions in Homo sapiens: Mg2+ (required) [Fletcher 2018]
KM in Homo sapiens: 0.068 mM for 1-(beta-D-ribofuranosyl)-nicotinamide (pH and temperature not specified in the publication, with GTP) [Fletcher 2018]; 0.088 mM for 1-(beta-D-ribofuranosyl)-nicotinamide (pH and temperature not specified in the publication, with ATP) [Fletcher 2018]; 0.19 mM for 1-(beta-D-ribofuranosyl)-nicotinamide (with ATP, pH and temperature not specified in the publication) [Fletcher 2018]; 30 mM for 1-(beta-D-ribofuranosyl)-nicotinamide (with GTP, pH and temperature not specified in the publication) [Fletcher 2018]
kcat in Homo sapiens: 0.34 s-1 for 1-(beta-D-ribofuranosyl)-nicotinamide (pH and temperature not specified in the publication, with GTP) [Fletcher 2018]; 0.6 s-1 for 1-(beta-D-ribofuranosyl)-nicotinamide (pH and temperature not specified in the publication, with ATP) [Fletcher 2018]; 0.75 s-1 for 1-(beta-D-ribofuranosyl)-nicotinamide (with ATP, pH and temperature not specified in the publication) [Fletcher 2018]; 1.7 s-1 for 1-(beta-D-ribofuranosyl)-nicotinamide (with GTP, pH and temperature not specified in the publication) [Fletcher 2018]
kcat/KM in Homo sapiens: 0.057 mM-1 s-1 for 1-(beta-D-ribofuranosyl)-nicotinamide (with GTP, pH and temperature not specified in the publication) [Fletcher 2018]; 3.95 mM-1 s-1 for 1-(beta-D-ribofuranosyl)-nicotinamide (with ATP, pH and temperature not specified in the publication) [Fletcher 2018]; 5 mM-1 s-1 for 1-(beta-D-ribofuranosyl)-nicotinamide (pH and temperature not specified in the publication, with GTP) [Fletcher 2018]; 6.82 mM-1 s-1 for 1-(beta-D-ribofuranosyl)-nicotinamide (pH and temperature not specified in the publication, with ATP) [Fletcher 2018]
Function in Homo sapiens: malfunction (NRK-2 plays a critical role in heart failure progression following ischemic injury. NRK-2 deficiency promotes post-MI scar expansion, rapid LV chamber dilatation, cardiac dysfunction and fibrosis possibly due to increased p38slphs activation) [Ahmad 2020]; physiological function (NRK-2 plays a critical role in heart failure progression following ischemic injury. NRK-2 deficiency promotes post-MI scar expansion, rapid LV chamber dilatation, cardiac dysfunction and fibrosis possibly due to increased p38slphs activation) [Ahmad 2020]; metabolism (the enzyme is involved in the NAD+ biosynthesis pathway. In the initial step of the pathway, NRK activity catalyses the phosphorylation of nicotinamide riboside (NR) to nicotinamide mononucleotide (NMN). Importance of different salvage pathways involved in metabolising the vitamin B3 class of NAD+ precursor molecules, with a particular focus on the nicotinamide riboside kinase pathway at both a tissue-specific and systemic level, regulation of the NRK enzymes, overview. Alternatively, NRK activity can phosphorylate nicotinic acid riboside (NaR) to nicotinic acid mononucleotide (NaMN), see for EC 2.7.1.173) [Fletcher 2018]; proposed NRK expression in disease and potential therapeutic interventions [Fletcher 2018]; physiological function (NRK2 appears to play a redundant role in NAD+ biosynthesis along with NRK1, at least in unchallenged models, its highly regulated expression particularly in times of stress suggest it may have role beyond NAD+ metabolism) [Fletcher 2018]
Expression in Homo sapiens: up-regulated (NRK-2 expression dramatically increases in ischemic heart) [Ahmad 2020]; up-regulated (Nmrk2 mRNA expression is substantially induced (over 80fold) in models of lethal cardiomyopathy) [Fletcher 2018]
Source tissue in Homo sapiens: blood plasma [Zamporlini 2014]; kidney (and liver, highest eypression) [Zamporlini 2014]; liver (and kidney, highest eypression) [Zamporlini 2014]; presence of quinolinate phosphoribosyltransferase and nicotinamide riboside kinase in all examined tissues/cell lines [Zamporlini 2014]; heart (predominantly expresses in skeletal muscle with a trace amount expressed in healthy cardiac tissue) [Ahmad 2020]; skeletal muscle (predominantly expresses in skeletal muscle with a trace amount expressed in healthy cardiac tissue) [Ahmad 2020]
Variants in Homo sapiens: D138A (mutation has minor effects on catalysis) [Khan 2007]; D36A (mutation abolishes activity) [Khan 2007]; D56A (mutation abolishes activity) [Khan 2007]; K16A (mutation abolishes activity) [Khan 2007]
Crystal structure in Homo sapiens: sitting-drop vapor-diffusion method at 22°C, crystal structures of NRK1 in a binary complex with the reaction product nicotinamide mononucleotide at 1.5 A resolution and in a ternary complex with ADP and tiazofurin at 2.7 A resolution. The active site is located in a groove between the central parallel beta sheet core and the LID and NMP-binding domains [Khan 2007]
Cloning in Homo sapiens: expression in Escherichia coli [Khan 2007]; gene NMRK1 [Fletcher 2018]; gene NMRK2 [Fletcher 2018]
Purification in Homo sapiens: recombinant enzyme [Khan 2007]
Application in Homo sapiens: analysis (simple, fast and sensitive coupled fluorometric assay that enables simultaneous determination of nicotinamide phosphoribosyltransferase EC 2.4.2.12, quinolinate phosphoribosyltransferase EC 2.4.2.19, nicotinate phosphoribosyltransferase EC 6.3.4.21 and nicotinamide riboside kinase in whole-cell extracts and biological fluids yielding an overall picture of the tissue/cell-specific distribution of the activities of the various enzymes) [Zamporlini 2014]
Names used in Homo sapiens: nicotinamide riboside kinase [Khan 2007]; NRK1 [Khan 2007, Fletcher 2018]; nicotinamide riboside kinase-2 [Ahmad 2020]; NRK-2 [Ahmad 2020]; see also EC 2.7.1.173 [Fletcher 2018]; nicotinamide riboside kinase 1 [Fletcher 2018]; nicotinamide riboside kinase 2 [Fletcher 2018]; NMRK1 [Fletcher 2018]; NMRK2 [Fletcher 2018]; Nrk2 [Fletcher 2018]

Protein in Salmonella enterica: serovar typhimurium LT2 [Kurnasov 2002]; diverse strains with different genotypes, gene nadR [Grose 2005]
Reaction and mechanism in Salmonella enterica: ATP + 1-(beta-D-ribofuranosyl)-nicotinamide = ADP + beta-nicotinamide D-ribonucleotide (enzyme has both ribosylnicotinamide kinase, i.e. EC 2.7.1.22, and nicotinamide mononucleotide adenylyltransferase, i.e. EC 2.7.7.18, activity) [Kurnasov 2002]; ATP + 1-(beta-D-ribofuranosyl)-nicotinamide = ADP + beta-nicotinamide D-ribonucleotide (bifunctional enzyme exhibiting nicotinamide ribose kinase activity, EC 2.7.1.22, and weak adenylyltransferase activity, EC 2.7.7.1) [Grose 2005]
Natural substrates and products in Salmonella enterica: ATP + N-ribosylnicotinamide -> ADP + nicotinamide ribonucleotide (involved in NAD salvage pathway) [Kurnasov 2002]; ATP + N-ribosylnicotinamide -> ADP + nicotinamide ribonucleotide (activity is essential for N-ribosylnicotinamide assimilation) [Grose 2005]
Substrates and products in Salmonella enterica: ATP + N-ribosylnicotinamide -> ADP + nicotinamide ribonucleotide [Kurnasov 2002, Grose 2005]; ATP + nicotinamide mononucleotide <=> NAD+ + diphosphate [Kurnasov 2002]; the enzymes' C-terminal domain has nicotinamide ribose kinase activity, the central domain performes adenylyltransferase reaction, EC 2.7.7.1, overview, the purified enzyme binds nadB promotor sequence in absence of ATP with or without NAD+, DNA binding activity of the enzyme is regulated by ATP binding to the adenylyltransferase domain [Grose 2005]
Cofactors in Salmonella enterica: ATP [Grose 2005]
Metals and ions in Salmonella enterica: Mg2+ (required) [Grose 2005]
Inhibitors (-) in Salmonella enterica: NAD+ (69% inhibition at 1.2 mM, complete inhibition at 5 mM) [Grose 2005]
KM in Salmonella enterica: 0.08 mM for N-ribosylnicotinamide (recombinant enzyme, pH 7.6, 37°C) [Grose 2005]; 1.2 mM for ATP (recombinant enzyme, pH 7.6, 37°C) [Grose 2005]
Specific activity in Salmonella enterica: 0.04 µmol/min/mg [Kurnasov 2002]; 1 µmol/min/mg (pH 7.5, 37°C, ribosylnicotinamide kinase activity) [Kurnasov 2002]; 1.4 µmol/min/mg (purified recombinant enzyme) [Grose 2005]
Variants in Salmonella enterica: analysis of mutant strains for activities/functions of enzyme domains, reduced activity of class I mutants, overview [Grose 2005]
pH optimum in Salmonella enterica: 7.6 (assay at) [Grose 2005]
Temperature optimum in Salmonella enterica: 37 °C (assay at) [Grose 2005]
Cloning in Salmonella enterica: expression in Escherichia coli [Kurnasov 2002]; gene nadR, expression of N-terminally His6-tagged enzyme in Escherichia coli [Grose 2005]
Purification in Salmonella enterica: recombinant enzyme, Ni2+-nitrilotriacetic acid-agarose, Superdex 200 [Kurnasov 2002]; recombinant N-terminally His6-tagged enzyme from Escherichia coli by nickel affinity chromatography [Grose 2005]
Names used in Salmonella enterica: NadR [Kurnasov 2002, Grose 2005]; nicotinamide ribose kinase [Grose 2005]; NmR-K [Grose 2005]

Protein in Haemophilus influenzae: studied in [Singh 2002, Merdanovic 2005]; pnuC (Q57425) [Kurnasov 2002]
Reaction and mechanism in Haemophilus influenzae: ATP + 1-(beta-D-ribofuranosyl)-nicotinamide = ADP + beta-nicotinamide D-ribonucleotide (enzyme has both ribosylnicotinamide kinase, i.e. EC 2.7.1.22, and nicotinamide mononucleotide adenylyltransferase, i.e. EC 2.7.7.18, activity) [Kurnasov 2002]
Natural substrates and products in Haemophilus influenzae: ATP + N-ribosylnicotinamide -> ADP + nicotinamide ribonucleotide (involved in NAD salvage pathway) [Kurnasov 2002]; ATP + N-ribosylnicotinamide -> ADP + nicotinamide ribonucleotide (nicotinamide riboside phosphorylation step is essential for both nicotinamide riboside uptake across the inner membrane and NAD+ synthesis and is also involved in controlling the NAD+ biosynthesis rate) [Merdanovic 2005]
Substrates and products in Haemophilus influenzae: ATP + N-ribosylnicotinamide -> ADP + nicotinamide ribonucleotide [Singh 2002]; ATP + N-ribosylnicotinamide -> ADP + nicotinamide ribonucleotide (no activity with N-ribosylnicotinate) [Kurnasov 2002]; ATP + nicotinamide mononucleotide <=> NAD+ + diphosphate [Kurnasov 2002]
KM in Haemophilus influenzae: 0.14 mM for nicotinamide mononucleotide (pH 7.5, 37°C, nicotinamide mononucleotide adenylyltransferase activity) [Kurnasov 2002]
kcat in Haemophilus influenzae: 0.92 s-1 for nicotinamide mononucleotide (pH 7.5, 37°C, nicotinamide mononucleotide adenylyltransferase activity) [Kurnasov 2002]
Specific activity in Haemophilus influenzae: 0.04 µmol/min/mg (pH 7.5, 37°C, nicotinamide mononucleotide adenylyltransferase activity) [Kurnasov 2002]; 0.04 µmol/min/mg (pH 7.5, 37°C, ribosylnicotinamide kinase activity) [Kurnasov 2002]; 0.9 µmol/min/mg (pH 7.5, 37°C, nicotinamide mononucleotide adenylyltransferase activity) [Kurnasov 2002]
Subunits in Haemophilus influenzae: tetramer [Singh 2002]
Molecular weight in Haemophilus influenzae: 150000 Da (at 0.4 mg/ml protein, analytical ultracentrifugation) [Singh 2002]; 170000 Da (at 1.2 mg/ml protein, analytical ultracentrifugation) [Singh 2002]; 180000 Da (deduced from nucleotide sequence) [Singh 2002]
Crystal structure in Haemophilus influenzae: hanging drop vapor diffusion, 10 mg/ml protein in 100 mM Hepes, pH 7.2, 300 mM NaCl, 1 mM dithiothreitol are incubated with 3 mM NAD and 3 mM ATP and mixed with an equal volume of the reservoir solution consisting of 100 mM MES, pH 6.0, 1 M ammonium sulfate, crystal structure of enzyme complexed with NAD [Singh 2002]
Cloning in Haemophilus influenzae: expression in Escherichia coli [Singh 2002, Kurnasov 2002]
Purification in Haemophilus influenzae: recombinant enzyme, Ni2+-nitrilotriacetic acid-agarose, Superdex 200 [Singh 2002, Kurnasov 2002]
Names used in Haemophilus influenzae: NadR [Kurnasov 2002, Merdanovic 2005]

Protein in Sus scrofa: studied in [Rowen 1951]
Substrates and products in Sus scrofa: ATP + N-ribosylnicotinamide -> ADP + nicotinamide ribonucleotide [Rowen 1951]; phosphate + inosine -> ? [Rowen 1951]; phosphate + nicotinamide riboside <=> nicotinamide + ribose-1-phosphate [Rowen 1951]
KM in Sus scrofa: 0.28 mM for phosphate (pH 7.4) [Rowen 1951]; 1.1 mM for nicotinamide riboside (pH 7.4) [Rowen 1951]
Specific activity in Sus scrofa: 4.25 µmol/min/mg [Rowen 1951]
Source tissue in Sus scrofa: liver [Rowen 1951]
pH optimum in Sus scrofa: 8 (nicotinamide riboside phosphorolysis) [Rowen 1951]
pH range in Sus scrofa: 6-10 (approx. 25% of maximal activity at pH 6.0, approx. 55% of maximal activity at pH 10, nicotinamide riboside phosphorolysis) [Rowen 1951]
Storage in Sus scrofa: -10°C, several weeks, no loss of activity [Rowen 1951]
Purification in Sus scrofa: ammonium sulfate, calcium phosphate gel, alumina gel [Rowen 1951]

Protein in Danio rerio: nmrk2 (F1QSN9) [Fletcher 2018]
Natural substrates and products in Danio rerio: ATP + 1-(beta-D-ribofuranosyl)-nicotinamide -> ADP + beta-nicotinamide D-ribonucleotide [Fletcher 2018]
Cofactors in Danio rerio: ATP [Fletcher 2018]
Metals and ions in Danio rerio: Mg2+ (required) [Fletcher 2018]
Function in Danio rerio: metabolism (the enzyme is involved in the NAD+ biosynthesis pathway. In the initial step of the pathway, NRK activity catalyses the phosphorylation of nicotinamide riboside (NR) to nicotinamide mononucleotide (NMN). Importance of different salvage pathways involved in metabolising the vitamin B3 class of NAD+ precursor molecules, with a particular focus on the nicotinamide riboside kinase pathway at both a tissue-specific and systemic level, overview) [Fletcher 2018]; physiological function (NRK2 appears to play a redundant role in NAD+ biosynthesis along with NRK1, at least in unchallenged models, its highly regulated expression particularly in times of stress suggest it may have role beyond NAD+ metabolism) [Fletcher 2018]
Cloning in Danio rerio: gene NMRK2 [Fletcher 2018]
Names used in Danio rerio: nicotinamide riboside kinase 2 [Fletcher 2018]; NMRK2 [Fletcher 2018]; Nrk2b [Fletcher 2018]

Protein in Escherichia coli: studied in [Kurnasov 2002]
Reaction and mechanism in Escherichia coli: ATP + 1-(beta-D-ribofuranosyl)-nicotinamide = ADP + beta-nicotinamide D-ribonucleotide (enzyme has both ribosylnicotinamide kinase, i.e. EC 2.7.1.22, and nicotinamide mononucleotide adenylyltransferase, i.e. EC 2.7.7.18, activity) [Kurnasov 2002]
Natural substrates and products in Escherichia coli: ATP + N-ribosylnicotinamide -> ADP + nicotinamide ribonucleotide (involved in NAD salvage pathway) [Kurnasov 2002]
Substrates and products in Escherichia coli: ATP + N-ribosylnicotinamide -> ADP + nicotinamide ribonucleotide [Kurnasov 2002]; ATP + nicotinamide mononucleotide <=> NAD+ + diphosphate [Kurnasov 2002]
Purification in Escherichia coli: recombinant enzyme, Ni2+-nitrilotriacetic acid-agarose, Superdex 200 [Kurnasov 2002]
Names used in Escherichia coli: NadR [Kurnasov 2002]

Protein in Saccharomyces cerevisiae: NRK1 (P53915) [Belenky 2007]
Natural substrates and products in Saccharomyces cerevisiae: ATP + N-ribosylnicotinamide -> ADP + nicotinamide ribonucleotide (nicotinamide riboside promotes Sir2 silencing and extends lifespan via Nrk and Urh1/Pnp1/Meu1 pathways to NAD+) [Belenky 2007]
Names used in Saccharomyces cerevisiae: nicotinamide riboside kinase [Belenky 2007]; Nrk [Belenky 2007]

Protein in Mus musculus C57BL/6N: Nmrk2 (Q9D7C9) [Ahmad 2020]
Natural substrates and products in Mus musculus C57BL/6N: ATP + 1-(beta-D-ribofuranosyl)-nicotinamide -> ADP + beta-nicotinamide D-ribonucleotide [Ahmad 2020]

Protein in Mus musculus C57/BL6J: Nmrk2 (Q9D7C9) [Doig 2020]
Natural substrates and products in Mus musculus C57/BL6J: ATP + 1-(beta-D-ribofuranosyl)-nicotinamide -> ADP + beta-nicotinamide D-ribonucleotide [Doig 2020]

References:
[Rowen 1951] Rowen, J.W.; Kornberg, A. The phosphorolysis of nicotinamide riboside (1951), J. Biol. Chem., 193, 497-507.
[Singh 2002] Singh, S.K.; Kurnasov, O.V.; Chen, B.; Robinson, H.; Grishin, N.V.; Osterman, A.L.; Zhang, H. Crystal structure of Haemophilus influenzae NadR protein. A bifunctional enzyme endowed with NMN adenyltransferase and ribosylnicotinimide kinase activities (2002), J. Biol. Chem., 277, 33291-33299.
[Kurnasov 2002] Kurnasov, O.V.; Polanuyer, B.M.; Ananta, S.; Sloutsky, R.; Tam, A.; Gerdes, S.Y.; Osterman, A.L. Ribosylnicotinamide kinase domain of NadR protein: identification and implications in NAD biosynthesis (2002), J. Bacteriol., 184, 6906-6917.
[Grose 2005] Grose, J.H.; Bergthorsson, U.; Roth, J.R. Regulation of NAD synthesis by the trifunctional NadR protein of Salmonella enterica (2005), J. Bacteriol., 187, 2774-2782.
[Belenky 2007] Belenky, P.; Racette, F.G.; Bogan, K.L.; McClure, J.M.; Smith, J.S.; Brenner, C. Nicotinamide riboside promotes Sir2 silencing and extends lifespan via Nrk and Urh1/Pnp1/Meu1 pathways to NAD+ (2007), Cell, 129, 473-484.
[Merdanovic 2005] Merdanovic, M.; Sauer, E.; Reidl, J. Coupling of NAD+ biosynthesis and nicotinamide ribosyl transport: characterization of NadR ribonucleotide kinase mutants of Haemophilus influenzae (2005), J. Bacteriol., 187, 4410-4420.
[Khan 2007] Khan, J.A.; Xiang, S.; Tong, L. Crystal structure of human nicotinamide riboside kinase (2007), Structure, 15, 1005-1013.
[Zamporlini 2014] Zamporlini, F.; Ruggieri, S.; Mazzola, F.; Amici, A.; Orsomando, G.; Raffaelli, N. Novel assay for simultaneous measurement of pyridine mononucleotides synthesizing activities allows dissection of the NAD+ biosynthetic machinery in mammalian cells (2014), FEBS J., 281, 5104-5119.
[Ahmad 2020] Ahmad, F.; Tomar, D.; Aryal A C, S.; Elmoselhi, A.B.; Thomas, M.; Elrod, J.W.; Tilley, D.G.; Force, T. Nicotinamide riboside kinase-2 alleviates ischemia-induced heart failure through P38 signaling (2020), Biochim. Biophys. Acta, 1866, 165609 .
[Fletcher 2017] Fletcher, R.S.; Ratajczak, J.; Doig, C.L.; Oakey, L.A.; Callingham, R.; Da Silva Xavier, G.; Garten, A.; Elhassan, Y.S.; Redpath, P.; Migaud, M.E.; Philp, A.; Brenner, C.; Canto, C.; Lavery, G.G. Nicotinamide riboside kinases display redundancy in mediating nicotinamide mononucleotide and nicotinamide riboside metabolism in skeletal muscle cells (2017), Mol. Metab., 6, 819-832 .
[Doig 2020] Doig, C.L.; Zielinska, A.E.; Fletcher, R.S.; Oakey, L.A.; Elhassan, Y.S.; Garten, A.; Cartwright, D.; Heising, S.; Alsheri, A.; Watson, D.G.; Prehn, C.; Adamski, J.; Tennant, D.A.; Lavery, G.G. Induction of the nicotinamide riboside kinase NAD+ salvage pathway in a model of sarcoplasmic reticulum dysfunction (2020), Skeletal Muscle, 10, 5 .
[Fletcher 2018] Fletcher, R.S.; Lavery, G.G. The emergence of the nicotinamide riboside kinases in the regulation of NAD+ metabolism (2018), J. Mol. Endocrinol., 61, R107-R121 .